Relations of Homo sapiens FMR1NB in Comparative Toxicogenomics Database, through Pathway Commons

FMR1NB is affected by 5-aza-2'-deoxycytidine [PMID 19401350]; Aflatoxin B2 alpha [PMID 30157460]; benzo[a]pyrene [PMID 22316170, 27901495, 32417428]; copper(II) sulfate [PMID 19549813]; valproic acid [PMID 29154799].